Organism: Agrobacterium fabrum (strain C58 / ATCC 33970) (Agrobacterium tumefaciens (strain C58))

Sub-pathway: 7,8-dihydroneopterin triphosphate from GTP
Step 1 of 1: GTP cyclohydrolase 1, gene folE (Atu1749), UniProt Q8UEK8, EC 3.5.4.16
  GTP + H2O = 7,8-dihydroneopterin 3'-triphosphate + formate + H(+) [RHEA:17473]
  Evidence for the pathway: by sequence model

Pathway: 7,8-dihydroneopterin triphosphate biosynthesis (cofactor biosynthesis) in Agrobacterium fabrum (strain C58 / ATCC 33970) (Agrobacterium tumefaciens (strain C58)).
